Organism: Homo sapiens

Subunits
Cell division protein kinase 8 (CDK8, UniProt P49336), EC 2.7.11.22; 2.7.11.23. Component of the Mediator complex, a coactivator involved in regulated gene transcription of nearly all RNA polymerase II-dependent genes. Mediator functions as a bridge to convey information from gene-specific regulatory proteins to the basal RNA polymerase II transcription machinery. Mediator is recruited to promoters by direct interactions with regulatory proteins and serves as a scaffold for the assembly of a functional preinitiation complex with RNA polymerase II and the general transcription factors. Phosphorylates the CTD (C-terminal domain) of the large subunit of RNA polymerase II (RNAp II), which may inhibit the formation of a transcription initiation complex. Phosphorylates CCNH leading to down-regulation of the TFIIH complex and transcriptional repression. Recruited through interaction with MAML1 to hyperphosphorylate the intracellular domain of NOTCH, leading to its degradation
Mediator of RNA polymerase II transcription subunit 6 (MED6, UniProt O75586). Component of the Mediator complex, a coactivator involved in the regulated transcription of nearly all RNA polymerase II-dependent genes. Mediator functions as a bridge to convey information from gene-specific regulatory proteins to the basal RNA polymerase II transcription machinery. Mediator is recruited to promoters by direct interactions with regulatory proteins and serves as a scaffold for the assembly of a functional preinitiation complex with RNA polymerase II and the general transcription factors.
Poly [ADP-ribose] polymerase 1 (PARP1, UniProt P09874), EC 2.4.2.30. Involved in the base excision repair (BER) pathway, by catalyzing the poly(ADP-ribosyl)ation of a limited number of acceptor proteins involved in chromatin architecture and in DNA metabolism. This modification follows DNA damages and appears as an obligatory step in a detection/signaling pathway leading to the reparation of DNA strand breaks. Mediates the poly(ADP-ribosyl)ation of APLF and CHFR. Positively regulates the transcription of MTUS1 and negatively regulates the transcription of MTUS2/TIP150. With EEF1A1 and TXK, forms a complex that acts as a T-helper 1 (Th1) cell-specific transcription factor and binds the promoter of IFN-gamma to directly regulate its transcription, and is thus involved importantly in Th1 cytokine production.

Enzyme or complex: CDK8-MED6-PARP1 complex